Diagram illustrates the key signaling pathways involved in bone remodeling
Therapeutic potential of natural products from Traditional Chinese Medicine in the treatment of osteoporosis. Weiting Xiao, et al. Front Pharmacol. 2026 Mar 31;17(NA). PMC13076270, F1

The diagram illustrates the key signaling pathways involved in bone remodeling. (A) RANKL/RANK/OPG pathway: RANKL binding to its receptor RANK induces the activation of NF-κB and MAPK pathway, thereby promoting osteoclast formation; OPG blocks this effect by competitively binding to RANKL. (B) M-CSF/c-Fms system: M-CSF binding to its receptor CSF1R triggers phosphorylation of specific tyrosine residues in the receptor cytoplasmic tail, which in turn induces recruitment of Grb2 and PI3K and activates downstream signaling pathways such as Akt and ERK to promote osteoclast formation. (C) Wnt/β-catenin pathway: Upon binding to the Frizzled receptor and LRP co-receptor on the cell membrane, Wnt ligand inhibits the phosphorylation of β-catenin by GSK-3β, leading to the accumulation of non-phosphorylated β-catenin in the cytoplasm. Subsequently, β-catenin translocates into the nucleus, where it associates with TCF/LEF transcription factors to activate downstream gene expression, thereby promoting osteoblast differentiation. (D) BMP/SMAD/RUNX2 pathway: BMP ligands bind to BMP receptors, leading to the activation and C-terminal phosphorylation of Smad1/5/8. The phosphorylated Smad1/5/8 then forms a complex with Smad4, which translocates into the nucleus to regulate the transcription of osteogenic genes, thereby promoting osteoblast differentiation (This schematic diagram was drawn by using Figdraw)

Text mining of the figure suggests these Homo sapiens genes: GRB2, LRP5, CTNNB1
